Myo1b (MGI:MGI:107752)
Organism: Mus musculus
Type: Gene Ontology causal activity model

Annotated activities:
- Myo1b acts causally upstream of or within transferrin transport [direct assay: PMID 12490950]